Secreted MbovP0145 Promotes IL-8 Expression through Its Interactive Beta-Actin and MAPK Activation and Contributes to Neutrophil Migration
Secreted MbovP0145 Promotes IL-8 Expression through Its Interactive β-Actin and MAPK Activation and Contributes to Neutrophil Migration. Doukun Lu, et al. Pathogens. 2021 Dec;10(12):1628. PMC8707762, F8

Diagram of the possible signaling pathway of MbovP0145-induced IL-8 expression. MbovP0145 interacted with β-actin in the cytoplasm and contributed to activating the MAPK-signaling pathway, subsequently upregulating the expression of IL-8 and facilitating neutrophile cell chemotaxis.
